# Phenylpropanoid biosynthesis (ec00940)

Organism: Escherichia coli K-12 MG1655
Source: ECMDB

## Proteins
Catalase-peroxidase (katG, b3942, P13029); Periplasmic beta-glucosidase (bglX, b2132, P33363)

## Metabolites
Hydrogen peroxide; Oxygen; Water